A drug

[Properties]
* Formula: C15H11N2O2. Na
* Exact mass: 274.0718
* Mol weight: 274.25

[Efficacy]
* Antiepileptic

[Targets]
* SCN1A
* SCN2A
* SCN3A
* SCN4A
* SCN5A
* SCN8A
* SCN9A
* SCN10A
* SCN11A

[Pathways of the targets]
* Dopaminergic synapse (hsa04728)

[Metabolism]
* Enzyme: CYP2C9; CYP2C19

[Interactions]
* CYP induction: CYP3A, CYP2B6
* Transporter induction: ABCB1

[Class]
* Neuropsychiatric agent
* DG03199  Antiepileptic agent
* DG02031  Hydantoin antiepileptic
* Metabolizing enzyme substrate
* DG01642  CYP2C9 substrate
* DG01639  CYP2C19 substrate
* Metabolizing enzyme inducer
* DG02891  CYP2B6 inducer
* DG02853  CYP3A/CYP3A4 inducer
* Transporter inducer
* DG01893  ABCB1 inducer

The drug described above: Phenytoin sodium (USP)
KEGG drug D02103
Also called: Phenytoin sodium for injection (JP19); Aleviatin (TN); Dilantin (TN)

[Products]
* DILANTIN (REMEDYREPACK), DILANTIN (Viatris Specialty LLC), EXTENDED PHENYTOIN SODIUM (American Health Packaging), EXTENDED PHENYTOIN SODIUM (Amneal Pharmaceuticals LLC), EXTENDED PHENYTOIN SODIUM (Aphena Pharma Solutions - Tennessee), EXTENDED PHENYTOIN SODIUM (Aurobindo Pharma Limited), EXTENDED PHENYTOIN SODIUM (Bryant Ranch Prepack), EXTENDED PHENYTOIN SODIUM (NCS HealthCare of KY), PHENYTEK (Coupler LLC), PHENYTEK (Mylan Pharmaceuticals), PHENYTOIN SODIUM (A-S Medication Solutions), PHENYTOIN SODIUM (A-S Medication Solutions), PHENYTOIN SODIUM (Acella Pharmaceuticals), PHENYTOIN SODIUM (Aphena Pharma Solutions - Tennessee), PHENYTOIN SODIUM (Aphena Pharma Solutions - Tennessee), PHENYTOIN SODIUM (AvPAK), PHENYTOIN SODIUM (Bryant Ranch Prepack), PHENYTOIN SODIUM (Bryant Ranch Prepack), PHENYTOIN SODIUM (DIRECT RX), PHENYTOIN SODIUM (Golden State Medical Supply), PHENYTOIN SODIUM (HF Acquisition Co LLC), PHENYTOIN SODIUM (HF Acquisition Co LLC), PHENYTOIN SODIUM (Henry Schein), PHENYTOIN SODIUM (Henry Schein), PHENYTOIN SODIUM (Hikma Pharmaceuticals USA), PHENYTOIN SODIUM (Hikma Pharmaceuticals USA), PHENYTOIN SODIUM (Major Pharmaceuticals), PHENYTOIN SODIUM (Medical Purchasing Solutions), PHENYTOIN SODIUM (ProPharma Distribution), PHENYTOIN SODIUM (Proficient Rx LP), PHENYTOIN SODIUM (REMEDYREPACK), PHENYTOIN SODIUM (REMEDYREPACK), PHENYTOIN SODIUM (Sun Pharmaceutical Industries), PHENYTOIN SODIUM (Sun Pharmaceutical Industries), PHENYTOIN SODIUM (Sun Pharmaceutical Industries), PHENYTOIN SODIUM (Unichem Pharmaceuticals (USA))

[Classification]
* Anatomical Therapeutic Chemical (ATC) classification > N NERVOUS SYSTEM > N03 ANTIEPILEPTICS > N03A ANTIEPILEPTICS > N03AB Hydantoin derivatives > N03AB02 Phenytoin
* USP drug classification > Anticonvulsants > Sodium Channel Agents > Phenytoin
* Therapeutic category of drugs in Japan > 1  Agents affecting nervous system and sensory organs > 11  Agents affecting central nervous system > 113  Antiepileptics > 1132  Hydantoins
* Drug groups > Neuropsychiatric agent > DG03199  Antiepileptic agent > DG02031  Hydantoin antiepileptic > DG00846  Phenytoin
* Drug groups > Metabolizing enzyme substrate > DG01642  CYP2C9 substrate > DG00846  Phenytoin
* Drug groups > Metabolizing enzyme substrate > DG01639  CYP2C19 substrate > DG00846  Phenytoin
* Drug groups > Metabolizing enzyme inducer > DG02891  CYP2B6 inducer > DG00846  Phenytoin
* Drug groups > Metabolizing enzyme inducer > DG02853  CYP3A/CYP3A4 inducer > DG00846  Phenytoin
* Drug groups > Transporter inducer > DG01893  ABCB1 inducer > DG00846  Phenytoin
* Target-based classification of drugs > Ion channels > Voltage-gated ion channels > Sodium channels > SCN1A
* Target-based classification of drugs > Ion channels > Voltage-gated ion channels > Sodium channels > SCN2A
* Target-based classification of drugs > Ion channels > Voltage-gated ion channels > Sodium channels > SCN3A
* Target-based classification of drugs > Ion channels > Voltage-gated ion channels > Sodium channels > SCN4A
* Target-based classification of drugs > Ion channels > Voltage-gated ion channels > Sodium channels > SCN5A
* Target-based classification of drugs > Ion channels > Voltage-gated ion channels > Sodium channels > SCN8A
* Target-based classification of drugs > Ion channels > Voltage-gated ion channels > Sodium channels > SCN9A
* Target-based classification of drugs > Ion channels > Voltage-gated ion channels > Sodium channels > SCN10A
* Target-based classification of drugs > Ion channels > Voltage-gated ion channels > Sodium channels > SCN11A
* Drugs listed in the Japanese Pharmacopoeia > Chemicals
* Drug metabolizing enzymes and transporters [br08309.html] > Drug metabolizing enzymes
* Drug metabolizing enzymes and transporters [br08309.html] > Drug transporters
* Pharmacogenomic biomarkers [br08341.html] > Polymorphisms and mutations affecting drug response

[Comment]
* Hydantoin derivative
* Therapeutic category: 1132
* ATC code: N03AB02
* Chemical structure group: DG00846
* Product (DG00846): D00512<JP/US> D02103<JP/US>

[Cross-references]
* CAS: 630-93-3
* PubChem: 7849164
* ChEBI: 233284
* LigandBox: D02103
* J-GLOBAL: J394.728I
